SC 45647
Mus musculus, Comparative Toxicogenomics Database, MeSH C099860

Interactions in context:
- GNAT3 protein affects the susceptibility to SC 45647 (PMID 16740645)
